microRNAs in Mycobacterial Infection: Modulation of Host Immune Response and Apoptotic Pathways
microRNAs in Mycobacterial Infection: Modulation of Host Immune Response and Apoptotic Pathways. Riddhi Girdhar Agarwal, et al. Immune Netw. 2019 Oct;19(5):e30. PMC6829074, F1

. Regulation of apoptotic signaling pathways through miRs by M. tuberculosis. Diagrammatic representation of miRs and their target genes, which alter the canonical apoptotic pathways of immune cells, and assist in M. tuberculosis survival. In the extrinsic apoptotic pathway, TNFα binds to its receptors (TNFR1/4) and triggers its trimerization, which recruits TRADD, an adaptor molecule that allows binding of TRAF-2 and IAP to the receptor complex. RIP1, a kinase then binds TNFR1 through TRADD association. IAP proteins are responsible for RIP1 ubiquitination, and in their absence, RIP1 cannot be ubiquitinated. Non-ubiquitinated RIP1 can form a cytosolic complex with the caspase-8, leading to induction of apoptosis. The binding of TRAF-2 to the receptor complex stimulates the JNK pathway, which is a proapoptotic pathway. JNK can promote the release of Smac, from mitochondria, which inhibits TRAF2/IAP complex formation, and relieves the inhibition of caspase-8, thereby triggering caspase activation. JNK also participates in intrinsic apoptotic pathway, as after activation, JNK translocates to the mitochondria and phosphorylates BH3-only family of Bcl-2 proteins, which antagonize the anti-apoptotic activity of Bcl-2 or Bcl-Xl proteins. Further, JNK stimulates the release cyt C from mitochondrial inner membrane through BID-Bax dependent mechanism and promotes apoptosomes formation from released cyt C, caspase-9, and Apaf-1. The apoptosomes initiates caspase-9-dependent caspase cascade. In FasR pathway, a FasL binds to FasR and induces the recruitment of FADD followed by activation of procaspase-8, which further activates caspase-3 (the executioner) causing apoptosis. Caspase-8 also cleaves BID, a BH3 domain-containing protein of the BCL-2, which triggers intrinsic apoptosis and amplifies the signal from the extrinsic pathway. The expression of another member of BH3 only protein is increased by FOXO1 and FOXO3, which initiates the Bax/Bak-dependent apoptotic pathway.

Automatic matches of the figure's words to Homo sapiens gene names (unchecked): TRADD, FADD, TRAF2, BID, FOXO1, FOXO3
